HIC1-PCL3L-PCR2 complex
Homo sapiens, CORUM

Functions: histone methyltransferase activity; negative regulation of DNA-templated transcription
Cell line: HEK293T cells
Purification: coimmunoprecipitation
Reference: PMID 22315224

Subunits (5):
- EED (embryonic ectoderm development): Polycomb protein EED
- EZH2 (enhancer of zeste 2 polycomb repressive complex 2 subunit): Histone-lysine N-methyltransferase EZH2
- HIC1 (HIC ZBTB transcriptional repressor 1): Hypermethylated in cancer 1 protein
- PHF19 (PHD finger protein 19): PHD finger protein 19
- SUZ12 (SUZ12 polycomb repressive complex 2 subunit): Polycomb protein SUZ12
